UDP-N-acetyl-alpha-D-glucosamine biosynthesis in Xanthomonas campestris pv. campestris (strain ATCC 33913 / DSM 3586 / NCPPB 528 / LMG 568 / P 25)

Class: Nucleotide-sugar biosynthesis

Sub-pathway: N-acetyl-alpha-D-glucosamine 1-phosphate from alpha-D-glucosamine 6-phosphate (route II)
Step 2 of 2: Bifunctional protein GlmU, gene glmU (XCC0558), UniProt Q8PCZ1, EC 2.7.7.23, 2.3.1.157
  alpha-D-glucosamine 1-phosphate + acetyl-CoA = N-acetyl-alpha-D-glucosamine 1-phosphate + CoA + H(+) [RHEA:13725]
  N-acetyl-alpha-D-glucosamine 1-phosphate + UTP + H(+) = UDP-N-acetyl-alpha-D-glucosamine + diphosphate [RHEA:13509]
  Cofactors: Mg(2+)
  Location: Cytoplasm
  Function: Catalyzes the last two sequential reactions in the de novo biosynthetic pathway for UDP-N-acetylglucosamine (UDP-GlcNAc). The C-terminal domain catalyzes the transfer of acetyl group from acetyl coenzyme A to glucosamine-1-phosphate (GlcN-1-P) to produce N-acetylglucosamine-1-phosphate (GlcNAc-1-P), which is converted into UDP-GlcNAc by the transfer of uridine 5-monophosphate (from uridine 5-triphosphate), a reaction catalyzed by the N-terminal domain.
  Evidence for the pathway: by sequence model

Sub-pathway: UDP-N-acetyl-alpha-D-glucosamine from N-acetyl-alpha-D-glucosamine 1-phosphate
Step 1 of 1: Bifunctional protein GlmU, gene glmU (XCC0558), UniProt Q8PCZ1, EC 2.7.7.23, 2.3.1.157
  alpha-D-glucosamine 1-phosphate + acetyl-CoA = N-acetyl-alpha-D-glucosamine 1-phosphate + CoA + H(+) [RHEA:13725]
  N-acetyl-alpha-D-glucosamine 1-phosphate + UTP + H(+) = UDP-N-acetyl-alpha-D-glucosamine + diphosphate [RHEA:13509]
  Cofactors: Mg(2+)
  Location: Cytoplasm
  Evidence for the pathway: by sequence model
